A drug

[Properties]
* Formula: C19H24N2
* Exact mass: 280.1939
* Mol weight: 280.41

[Efficacy]
* Antidepressant, Serotonin-noradrenaline reuptake inhibitor (SNRI)

[Targets]
* SLC6A4 (HTT)
* SLC6A2 (NAT1)

[Pathways of the targets]
* Synaptic vesicle cycle (hsa04721)
* Serotonergic synapse (hsa04726)

[Metabolism]
* Enzyme: CYP2D6; CYP1A2, CYP3A4, CYP2C19

[Class]
* Neuropsychiatric agent
* DG01730  Non-selective monoamine reuptake inhibitor
* DG01728  Tricyclic antidepressant
* Metabolizing enzyme substrate
* DG01892  CYP1A2 substrate
* DG01639  CYP2C19 substrate
* DG01644  CYP2D6 substrate
* DG01633  CYP3A/CYP3A4 substrate
* DG02913  CYP3A4 substrate

The drug described above: Imipramine (INN)
KEGG drug D08070
Also called: Tofranil (TN)

[Classification]
* Anatomical Therapeutic Chemical (ATC) classification > N NERVOUS SYSTEM > N06 PSYCHOANALEPTICS > N06A ANTIDEPRESSANTS > N06AA Non-selective monoamine reuptake inhibitors > N06AA02 Imipramine
* Drug groups > Neuropsychiatric agent > DG01730  Non-selective monoamine reuptake inhibitor > DG00928  Imipramine
* Drug groups > Neuropsychiatric agent > DG01728  Tricyclic antidepressant > DG00928  Imipramine
* Drug groups > Metabolizing enzyme substrate > DG01892  CYP1A2 substrate > DG00928  Imipramine
* Drug groups > Metabolizing enzyme substrate > DG01639  CYP2C19 substrate > DG00928  Imipramine
* Drug groups > Metabolizing enzyme substrate > DG01644  CYP2D6 substrate > DG00928  Imipramine
* Drug groups > Metabolizing enzyme substrate > DG01633  CYP3A/CYP3A4 substrate > DG02913  CYP3A4 substrate > DG00928  Imipramine
* Target-based classification of drugs > Transporters > Solute carrier family > SLC6 > SLC6A2 (NAT1)
* Target-based classification of drugs > Transporters > Solute carrier family > SLC6 > SLC6A4 (HTT)
* Drug metabolizing enzymes and transporters [br08309.html] > Drug metabolizing enzymes
* Prodrugs [br08324.html]

[Comment]
* Active form of prodrug: Desipramine
* Same as: C07049
* ATC code: N06AA02
* Chemical structure group: DG00928
* Product (DG00928): D00815<JP/US> D08071<US>

[Cross-references]
* CAS: 50-49-7
* PubChem: 96024761
* ChEBI: 47499
* PDB-CCD: IXX[PDBj]
* LigandBox: D08070
* J-GLOBAL: J8.587A
